Curated chemical-gene interactions, Comparative Toxicogenomics Database
Organism: Rodentia

Effects on cell and tissue processes:
- [the compound co-treated with Calcium] results in increased protein kinase C activity, in Brain (PMID 2706741)

Compound: Dichlorodiphenyldichloroethane (MeSH D003632)
